EC 1.14.13.157: 1,8-cineole 2-exo-monooxygenase (BRENDA)
Class: Oxidoreductases > Acting on paired donors, with incorporation or reduction of molecular oxygen > With NADH or NADPH as one donor, and incorporation of one atom of oxygen into the other donor
transferred to EC 1.14.14.56